Identification of protein changes in the blood plasma of lung cancer patients subjected to chemotherapy using a 2D-DIGE approach
Identification of protein changes in the blood plasma of lung cancer patients subjected to chemotherapy using a 2D-DIGE approach. Andrzej Ciereszko, et al. PLoS One. 2019;14(10):e0223840. PMC6797170, F4

Red proteins are upregulated in cancer patients, green proteins are downregulated in cancer patients. White-proteins were not identified in our proteomics study, but are incorporated as part of the network.

Possible Homo sapiens genes, matched automatically to the figure's text: POR, MAK, FRK, TTR, CFB, AGT, LBP, FGA, FGR, CP, FGG, APC, HRG, TRA, CS, AHSG, APOH, LAP
